# Cd276
Organism: Mus musculus
Protein name: CD276 antigen

Receptors in cell-cell communication lists:
1. Treml2 (Trem-like transcript 2 protein): listed by CellChatDB v2; CD276 signalling; cell-cell contact; PMID 31044564